Text mining of the figure suggests these Homo sapiens genes: ACP2, AGTR1, ATM, SLC33A1, PGR-AS1, AGTR2, NDUFAB1, CPAT1, BMP1, PRCP, PGPEP1, ACP1, ATP8A2, H1-2, RHCE, RHD

Caption: a Domain organization of LctA and LctB and predicted substrate specificities. b The proposed biosynthetic pathway
Paper: Biosynthesis of lactacystin as a proteasome inhibitor. Takeshi Tsunoda, et al. Commun Chem. 2025;8(NA). PMC11730586, F3
Pathway figure: Putative biosynthetic pathway of lactacystin
